Reaction: Benzoate + NADPH + H+ + Oxygen <=> (1R,6S)-1,6-Dihydroxycyclohexa-2,4-diene-1-carboxylate + NADP+
KEGG reaction R05622

[Equation]
Benzoate + NADPH + H+ + Oxygen <=> (1R,6S)-1,6-Dihydroxycyclohexa-2,4-diene-1-carboxylate + NADP+

[Compounds]
- NADPH (C00005, C21H30N7O17P3)
- NADP+ (C00006, C21H29N7O17P3)
- Oxygen (C00007, O2)
- H+ (C00080, H)
- Benzoate (C00180, C7H6O2)
- (1R,6S)-1,6-Dihydroxycyclohexa-2,4-diene-1-carboxylate (C06321, C7H8O4)

[Substrate-product pairs]
- NADPH / NADP+ (RC00001)
- Benzoate / (1R,6S)-1,6-Dihydroxycyclohexa-2,4-diene-1-carboxylate (RC00270)

[Pathways]
- Benzoate degradation (map00362)
- Metabolic pathways (map01100)
- Microbial metabolism in diverse environments (map01120)
- Degradation of aromatic compounds (map01220)

[Enzymes]
- benzoate 1,2-dioxygenase (EC 1.14.12.10)

[Orthologs]
- benzoate/toluate 1,2-dioxygenase subunit alpha (benA-xylX, K05549)
- benzoate/toluate 1,2-dioxygenase subunit beta (benB-xylY, K05550)
- benzoate/toluate 1,2-dioxygenase reductase component (benC-xylZ, K05784)

[Comment]
- BenA,BenB,BenC
